p-Chloromercuribenzoic Acid
Oryctolagus cuniculus, Comparative Toxicogenomics Database, MeSH D020245

P-Chloromercuribenzoic Acid results in increased activity of protein:
- AKR1B10 (PMID 23261715)
